Pathway figure: S1PR2 in bile acid-induced cholangiocyte proliferation and cholestasis-induced liver injury in mice
Paper: The role of S1PR2 in bile acid-induced cholangiocyte proliferation and cholestasis-induced liver injury in mice. Yongqing Wang, et al. Hepatology. ;65(6):2005-2018. PMC5444993, F8
Candidate Homo sapiens genes, from OCR of the figure and alias matching: HDAC4, HDAC6, HDAC1, HDAC3

Caption: Bile duct obstruction (BDO) induces inflammation and CBAs, mainly TCA, in the liver. BDO-induced inflammation down-regulates apical sodium dependent bile acid transporter (ASBT) and upregulates S1PR2 in cholangiocytes. Extracellular TCA activates S1PR2, which further activates the ERK1/2-SphK2 signaling pathway. Activation of nuclear SphK2 increases the levels of S1P in the nucleus, which further inhibits specific histone deacetylases (HDACs) resulting in an increase in acetylation of histones and up-regulation of genes involved in cell proliferation and metabolism. Activation of ERK1/2 also induces activation of NF-κB and increases COX-2 expression. CBA-induced S1PR2 activation plays a critical role in cholestasis-induced liver injury.
